RPS19BP1 (ribosomal protein S19 binding protein 1)
Signalling relations curated in SPIKE. Organism: Homo sapiens.

- Downstream: RPS19BP1 activates (+) the regulation of TP53 by SIRT1 by physical interaction, acting on SIRT1 [Kim 2007, PMID 17964266]